Glycerophospholipid metabolism in Macrococcoides caseolyticum (strain JCSC5402) (Macrococcus caseolyticus)

Class: Membrane lipid metabolism

Member: Glycerol-3-phosphate dehydrogenase [NAD(P)+], gene gpsA (MCCL_1125), UniProt B9E6L4, EC 1.1.1.94
  dihydroxyacetone phosphate + NADH + H(+) => sn-glycerol 3-phosphate + NAD(+) [RHEA:11092]
  dihydroxyacetone phosphate + NADPH + H(+) => sn-glycerol 3-phosphate + NADP(+) [RHEA:11096]
  Location: Cytoplasm
  Function: Catalyzes the reduction of the glycolytic intermediate dihydroxyacetone phosphate (DHAP) to sn-glycerol 3-phosphate (G3P), the key precursor for phospholipid synthesis.
  Evidence for the pathway: by sequence model
